Relations of Homo sapiens RPL18A in Comparative Toxicogenomics Database, through Pathway Commons
This database curates links between chemicals and genes. Its gene-to-gene pairs are inferred by rule, often only because both genes are linked to the same chemical, so the cited papers may not show a direct effect.

RPL18A has its expression controlled by FGF2 [PMID 37664457].
RPL18A has its state changed by AQP7 [PMID 11972053, 32406909]; AQP9 [PMID 11972053, 19341753, 32406909]; AS3MT [PMID 28537708, 32406909]; CTSL [PMID 23968587, 32406909]; GSTO1 [PMID 16930657, 32406909]; OGA; PNP [PMID 12928150, 19248796, 32406909]; SLCO1B1 [PMID 16479312, 32406909].
RPL18A is affected by (-)-epigallocatechin 3-gallate [PMID 22079256]; 4,4'-sulfonyldiphenol [PMID 31945527]; Arsenic Trioxide [PMID 15725085]; Bisphenol B [PMID 34186270]; Cuprizon [PMID 34122009]; FR900359 [PMID 37730182]; aristolochic acid A [PMID 33212167]; arsenite(3-) [PMID 32406909]; bisphenol A [PMID 29275510, 32145629, 33221593, 35041872, 37567409]; bisphenol F [PMID 34186270]; cadmium atom [PMID 24084258, 24376830]; chloropicrin [PMID 26352163]; coumarin [PMID 35688186]; disodium selenite [PMID 18175754]; doxorubicin [PMID 29385562]; enzyme inhibitor [PMID 23301498]; haloperidol [PMID 34122009]; hydralazine [PMID 17183730]; ivermectin [PMID 32959892]; potassium chromate [PMID 22079256]; ribonucleotide; sodium arsenite [PMID 30528433]; valproic acid [PMID 17183730, 29154799].
RPL18A is in a complex with G3BP1.